crotonyl-CoA carboxylase/reductase
EC 1.3.1.85
Class: Oxidoreductases > Acting on the CH-CH group of donors > With NAD+ or NADP+ as acceptor
Systematic name: (2S)-ethylmalonyl-CoA:NADP+ oxidoreductase (decarboxylating)
Also called: CCR; crotonyl-CoA reductase (carboxylating)

## Reaction
  (2S)-ethylmalonyl-CoA + NADP+ = (E)-but-2-enoyl-CoA + CO2 + NADPH + H+

## Reactions in KEGG
  (2S)-Ethylmalonyl-CoA + NADP+ <=> Crotonoyl-CoA + CO2 + NADPH + H+ (R09291)

## Substrates
  (2S)-ethylmalonyl-CoA; NADP+

## Products
  (E)-but-2-enoyl-CoA; CO2; NADPH; H+

## Pathways
  Glyoxylate and dicarboxylate metabolism (map00630)
  Metabolic pathways (map01100)
  Microbial metabolism in diverse environments (map01120)

## Comment
  The reaction is catalysed in the reverse direction. This enzyme, isolated from the bacterium Rhodobacter sphaeroides, catalyses (E)-but-2-enoyl-CoA-dependent oxidation of NADPH in the presence of CO2. When CO2 is absent, the enzyme catalyses the reduction of (E)-but-2-enoyl-CoA to butanoyl-CoA, but with only 10% of maximal activity (relative to (E)-but-2-enoyl-CoA carboxylation).

## Orthologs
  crotonyl-CoA carboxylase/reductase (ccr, K14446)

## History
  EC 1.3.1.85 created 2011

## References
  Erb TJ et al. Synthesis of C5-dicarboxylic acids from C2-units involving crotonyl-CoA carboxylase/reductase: the ethylmalonyl-CoA pathway. Proc Natl Acad Sci U S A 104:10631-6 (2007) PMID:17548827
  Erb TJ et al. Carboxylation mechanism and stereochemistry of crotonyl-CoA carboxylase/reductase, a carboxylating enoyl-thioester reductase. Proc Natl Acad Sci U S A 106:8871-6 (2009) PMID:19458256
